Schematic of Hedgehog signaling pathway
Review of Signaling Pathways Governing MSC Osteogenic and Adipogenic Differentiation. Aaron W. James. Scientifica (Cairo). 2013;2013:684736. PMC3874981, F4

Schematic of Hedgehog signaling pathway. The initially insoluble Hedgehog (HH) ligand precursor undergoes a series of intracellular modifications before reaching an active, multimeric form. Following release from the membrane by Dispatched (DISP), the morphogen binds to Patched (PTCH), which releases Smoothened (SMO) from constitutive inhibition by PTCH. This activates the Gli2/3 complex, which goes on to promote gene expression of Gli1, while repressing the transcriptional repressor Gli3.

Possible Homo sapiens genes, matched automatically to the figure's text: SMO, GLI2, GLI3
